Pathway figure: Metabolic rewiring mechanisms in drug-resistant breast cancer cells
Paper: PRMT1 Sustains De Novo Fatty Acid Synthesis by Methylating PHGDH to Drive Chemoresistance in Triple-Negative Breast Cancer. Takehiro Yamamoto, et al. Cancer Res. 2024 Apr 01;84(7). PMC10982647, F8
Candidate Homo sapiens genes, from OCR of the figure and alias matching: PFKFB3, PHGDH, FASN, PRMT1

Caption: Schematic diagram of metabolic rewiring mechanisms in drug-resistant breast cancer cells. Drug-sensitive cells have lower methylation levels of PFKFB3, PKM2, and PHGDH, increasing polyubiquitination of PFKFB3, PHGDH, and FASN to reduce influx from the glycolytic system into the serine synthesizing pathway (top). PRMT1 methylates PFKFB3, PKM2, and PHGDH to determine the fate of the carbon source for fatty acid synthesis to support chemoresistance in TNBC (bottom). Arginine methylation of PHGDH (R20/54) stabilizes the enzyme to enhance the serine synthetic pathway and de novo fatty acid synthesis through augmentation of αKG coupled with a PSAT1-involving reaction. Enhanced fatty acid synthesis sustains enzyme activity by S-palmitoylation of PHGDH and FASN through de novo synthesis of palmitate, promoting positive feedback between the serine synthetic pathway and fatty acid synthesis to acquire malignant traits in TNBC. Blockade of this feedback system using the PRMT1 inhibitor MS023 or S-palmitoyltransferase inhibitor 2-Br-Pal unlocks chemoresistance to paclitaxel
